Reaction: L-Dopa + L-Dopachrome <-> Dopaquinone + 2-Carboxy-2,3-dihydro-5,6-dihydroxyindole (SABIO-RK)